A KEGG ortholog group

This ortholog is SLP adapter and CSK-interacting membrane protein.
KEGG ortholog K26519
Symbol: SCIMP

Genes in model organisms:
  Homo sapiens (human): SCIMP
